MNXR129990: reaction in the MetaNetX namespace

Reaction: L-alanylglycine + glycine = Gly-Ala-Gly + H2O
Mass and charge balanced.
EC numbers: 3.4.11

The same reaction in each source database:
- SABIO-RK 10732: H2O + Gly-Ala-Gly = Glycine + L-Alanylglycine
